MNXR102716: Phosphatidylinositol-4,5-bisphosphate 4-phosphatase

Reaction: Phosphatidylinositol 4,5-bisphosphate (Homo sapiens) (MNXM1106035) + H2O (WATER) = 1-Phosphatidyl-1D-myo-inositol 5-phosphate (Homo sapiens) (MNXM4242) + phosphate (MNXM9)
Mass and charge balanced.

The same reaction in each source database:
- BiGG PI45P4P (Phosphatidylinositol-4,5-bisphosphate 4-phosphatase): Phosphate + 1-Phosphatidyl-1D-myo-inositol 5-phosphate (Homo sapiens) = H2O H2O + Phosphatidylinositol 4,5-bisphosphate (Homo sapiens)
- BiGG RE1447N_1 (Phosphatidylinositol-3,4-Bisphosphate 4-Phosphatase): Phosphate + 1-Phosphatidyl-1D-myo-inositol 5-phosphate (Homo sapiens) = H2O H2O + Phosphatidylinositol 4,5-bisphosphate (Homo sapiens)
